BCAR3: pathway-derived functional interactions
Reactome functional interaction network. Organism: Homo sapiens.

- BCAR3 acts on [activation] CDC42.